Text mining of the figure suggests these Homo sapiens genes: PTCH1, SMO, GLI1, SUFU

Caption: Hh signaling pathway. In the absence of Hh ligand, Ptch exerts an inhibitory effect on Smo, and no downstream signaling occurs. In the presence of Hh ligand binding to Ptch, the suppression of Smo is released. Smo interacts with Suppressor of fused (SUFU), which promotes the activation and nuclear translocation of Gli1. Gli1 translocation results in the transcription of Hh target genes.Abbreviations: Hh, Hedgehog; Ptch, Patched; Smo, Smoothened, COS, Ccoastal-2; FU, Fused.
Paper: Hedgehog pathway as a drug target: Smoothened inhibitors in development. Tara L Lin, et al. Onco Targets Ther. 2012;5:47-58. PMC3325001, F1
Pathway figure: Hh signaling pathway
